# N-Methyl-D-aspartic acid (NMDA) receptor antagonists
KEGG reference pathway map07235
Class: Pathway map

Compounds
- Phencyclidine (C07575)
- Dizocilpine (C13737)
